EC 2.7.1.213: cytidine kinase

Reaction catalysed:
- cytidine + ATP = CMP + ADP + H(+)
Comments:
- The enzyme, characterized from the archaeon Thermococcus kodakarensis, participates in a pathway for nucleoside degradation.
- The enzyme can also act on deoxycytidine and uridine, but unlike EC 2.7.1.48 it is most active with cytidine.
Class: Transferases (EC 2.-.-.-) > Transferring phosphorus-containing groups (EC 2.7.-.-) > Phosphotransferases with an alcohol group as acceptor (EC 2.7.1.-)
Rhea reactions: cytidine + ATP = CMP + ADP + H(+) (RHEA:24674); cytidine + GTP = CMP + GDP + H(+) (RHEA:28162)
Cofactors recorded on its proteins: Mg(2+) (3), Mn(2+) (1), Co(2+) (1)

Swiss-Prot proteins (3 in 3 organisms):
- Methanocaldococcus jannaschii (strain ATCC 43067 / DSM 2661 / JAL-1 / JCM 10045 / NBRC 100440) (Methanococcus jannaschii): MJ0406 (Q57849)
- Thermococcus kodakarensis (strain ATCC BAA-918 / JCM 12380 / KOD1) (Pyrococcus kodakaraensis (strain KOD1)): TK1843 (Q5JEK6)
- Thermoplasma acidophilum (strain ATCC 25905 / DSM 1728 / JCM 9062 / NBRC 15155 / AMRC-C165): Ta0880 (Q9HJT3)
